# Dlx2 (distal-less homeobox 2)

Organism: Mus musculus
Source: TRRUST v2
Content: regulatory links found by sentence-based text mining and checked by hand

Activated targets (2):
- Arx (aristaless related homeobox): PMID 15682394
- Dlx6 (distal-less homeobox 6): PMID 14769946

Repressed targets (1):
- Nrp2 (neuropilin 2): PMID 17259176

Targets, direction not stated (3):
- Pagr1a (PAXIP1 associated glutamate rich protein 1A): PMID 21098571
- Amelx (amelogenin, X-linked): PMID 21504905
- Foxj1 (forkhead box J1): PMID 21504905
